Ortholog: macrolide glycosyltransferase
KEGG ortholog K21251
Symbol: mgt, oleD
